Organism: Homo sapiens

Regulation collected from pathway and interaction resources:
UNC80 (Protein unc-80 homolog) activates [this gene product] [HINT, SIGNOR; PMID 34929720, 35387979, 19535918, 22196327]
AR (Androgen receptor) regulates transcription of [this gene product] [HTRIdb; PMID 20610535]
FOXP3 (Forkhead box protein P3) regulates transcription of [this gene product] [HTRIdb; PMID 20554955]
Small molecules without a cited paper, each acts on [this gene product]: 126941 [CancerDrugsDB]

Intercellular roles and location: cell surface, intracellular, ion channel, peripheral, plasma membrane, receptor, transmembrane, transporter

Target: NALCN
Identifier: Q8IZF0
Protein name: Sodium leak channel NALCN